atrochrysone (cpd38959) in ModelSEED biochemistry

formula C15H14O5, charge 0; SMILES CC1(O)CC(=O)c2c(cc3cc(O)cc(O)c3c2O)C1; InChIKey FELQSDLZFDTZJN-UHFFFAOYSA-N

Synonyms: 3,4-dihydro-3,6,8,9-tetrahydroxy-3-methylanthracene-1(2H)-one; 3,6,8,9-tetrahydroxy-3-methyl-3,4-dihydroanthracen-1(2H)-one

MetaCyc CPD-23475; ChEBI 150016

Formed in:
- H+ + atrochrysone carboxylate => CO2 + atrochrysone (rxn55644)
Consumed in:
- atrochrysone => H2O + 1,3,8-Trihydroxy-6-methylanthrone (rxn59123)